A compound

[Properties]
- Formula: C15H24N2O16P2
- Exact mass: 550.0601
- Mol weight: 550.30

[Reactions]
- this compound + NADP+ <=> UDP-4-dehydro-6-deoxy-D-glucose + NADPH + H+ (R03879, EC 1.1.1.-)
- this compound + Flavonol 3-O-beta-D-glucoside <=> UDP + Flavonol 3-O-[alpha-L-rhamnosyl-(1->6)-beta-D-glucoside] (R03880, EC 2.4.1.159)
- Isoquercitrin + this compound <=> Rutin + UDP (R04900, EC 2.4.1.159)
- Pelargonidin 3-O-glucoside + this compound <=> Pelargonidin 3-O-rutinoside + UDP (R06802, EC 2.4.1.-)
- Cyanidin 3-O-glucoside + this compound <=> Cyanidin 3-O-rutinoside + UDP (R06818, EC 2.4.1.-)
- Naringenin 7-O-beta-D-glucoside + this compound <=> Naringin + UDP (R06820, EC 2.4.1.236)
- Apigenin 7-O-beta-D-glucoside + this compound <=> Apigenin 7-O-neohesperidoside + UDP (R06826, EC 2.4.1.236)
- Luteolin 7-O-beta-D-glucoside + this compound <=> Scolymoside + UDP (R06829, EC 2.4.1.236)
- this compound + Flavanone 7-O-beta-D-glucoside <=> UDP + Flavanone 7-O-[alpha-L-rhamnosyl-(1->2)-beta-D-glucoside] (R07337, EC 2.4.1.236)
- Delphinidin 3-O-glucoside + this compound <=> Delphinidin 3-O-rutinoside + UDP (R07903, EC 2.4.1.-)
- Hesperetin 7-O-glucoside + this compound <=> Neohesperidin + UDP (R08022, EC 2.4.1.236)
- UDP-4-keto-rhamnose + NADPH + H+ <=> this compound + NADP+ (R08705, EC 1.1.1.-)
- this compound + Soyasaponin III <=> UDP + Soyasaponin I (R09754, EC 2.4.1.273)
- Kaempferol + this compound <=> Afzelin + UDP (R09802, EC 2.4.1.-)
- Quercetin + this compound <=> Quercitrin + UDP (R09803, EC 2.4.1.-)
- this compound + alpha-D-Galacturonosyl-[(1->2)-alpha-L-rhamnosyl-(1->4)-alpha-D-galacturonosyl]n <=> UDP + [(1->2)-alpha-L-Rhamnosyl-(1->4)-alpha-D-galacturonosyl]n (R11972, EC 2.4.1.351)
- Kaempferol 3-O-glucoside + this compound <=> Kaempferol-3-O-rutinoside + UDP (R12046, EC 2.4.1.159)
- Quillaic acid 3-O-beta-D-galactosyl-1,2-beta-D-glucuronide + this compound <=> Quillaic acid 3-O-alpha-L-rhamnosyl-1,3-(beta-D-galactosyl-1,2)-beta-D-glucuronide + UDP (R13154, EC 2.4.1.-)
- Quillaic acid 3-O-beta-D-xylosyl-1,3-(beta-D-galactosyl-1,2)-beta-D-glucuronide-28-O-beta-D-fucoside + this compound <=> Quillaic acid 3-O-beta-D-xylosyl-1,3-(beta-D-galactosyl-1,2)-beta-D-glucuronide-28-O-alpha-L-rhamnosyl-1,2-beta-D-fucoside + UDP (R13157, EC 2.4.1.-)
- Quillaic acid 3-O-alpha-L-rhamnosyl-1,3-(beta-D-galactosyl-1,2)-beta-D-glucuronide-28-O-beta-D-fucoside + this compound <=> Quillaic acid 3-O-alpha-L-rhamnosyl-1,3-(beta-D-galactosyl-1,2)-beta-D-glucuronide-28-O-alpha-L-rhamnosyl-1,2-beta-D-fucoside + UDP (R13158, EC 2.4.1.-)

[Pathways]
- O-Antigen nucleotide sugar biosynthesis (map00541)
- Metabolic pathways (map01100)
- Biosynthesis of nucleotide sugars (map01250)

[Modules]
- UDP-L-Rha biosynthesis, UDP-Glc => UDP-L-Rha (M01021)

[Classification]
- Nucleotide sugars [br08020.html] > Monosaccharides vs nucleotides

This compound is UDP-L-rhamnose.
KEGG compound C02199
Also called: UDP-rhamnose; UDP-beta-L-rhamnose

[Cross-references]
- CAS: 1955-26-6
- PubChem: 5267
- ChEBI: 84725
- PDB-CCD: AWU[PDBj]
- J-GLOBAL: J2.432.559H
